EC 5.6.1.2: dynein ATPase (BRENDA) (part 3 of 4)

Protein in Tetrahymena thermophila: studied in [Wells 1987, Holzbaur 1986, Johnson 1986, Omoto 1986, Johnson 1983, Shimizu 1983, Terry 1982, Toba 2004, Maheshwari 2012]
Natural substrates and products in Tetrahymena thermophila: ATP + H2O + a dynein associated with a microtubule at position n -> ADP + phosphate + a dynein associated with a microtubule at position n-1 (toward the minus end) [Wells 1987, Holzbaur 1986, Johnson 1986, Omoto 1986, Johnson 1983, Shimizu 1983, Terry 1982]
Substrates and products in Tetrahymena thermophila: formycin triphosphate + H2O + a dynein associated with a microtubule at position n -> formycin diphosphate + phosphate + a dynein associated with a microtubule at position n-1 (toward the minus end) [Wells 1987]; ATP + H2O + a dynein associated with a microtubule at position n -> ADP + phosphate + a dynein associated with a microtubule at position n-1 (toward the minus end) (most of the force-producing activity resides in the beta-heavy chain beta/gamma-dimer. The alpha-heavy chain serves to hold the dynein complex very near the surface of the microtubule track) [Toba 2004]; ATP + H2O + a dynein associated with a microtubule at position n -> ADP + phosphate + a dynein associated with a microtubule at position n-1 (toward the minus end) [Maheshwari 2012]
Activators (+) in Tetrahymena thermophila: microtubules (3 to 5fold increase in activity, 0.5 mM tubulin) [Omoto 1986]
Inhibitors (-) in Tetrahymena thermophila: VO43- [Shimizu 1983]; Adenylyl imidodiphosphate (competitive inhibition) [Terry 1982]
KM in Tetrahymena thermophila: 1.7 mM for ATP (22S dynein) [Johnson 1986]
kcat in Tetrahymena thermophila: 5 s-1 for ATP [Wells 1987]; 5 s-1 for Formycin triphosphate [Wells 1987]; 0.01 s-1 for ATP (22S sucrose gradient fraction, per site at pH 7 and 28°C) [Holzbaur 1986]
Specific activity in Tetrahymena thermophila: 0.3 µmol/min/mg (22S dynein) [Johnson 1986]; 0.012 µmol/min/mg (intact axoneme, pH not specified in the publication, temperature not specified in the publication) [Maheshwari 2012]
Localisation in Tetrahymena thermophila: cilium [Holzbaur 1986, Johnson 1986, Johnson 1983, Shimizu 1983, Terry 1982]; cilium (axoneme) [Maheshwari 2012]
Molecular weight in Tetrahymena thermophila: 1900000 Da [Johnson 1986]; 2000000 Da (30S dynein, scanning transmission electron microscopy) [Johnson 1983]
Storage in Tetrahymena thermophila: 0°C, several days [Johnson 1986]
Purification in Tetrahymena thermophila: high salt extraction, 0.6 M KCl, DEAE-Sephacel, 5-25% sucrose gradient centrifugation [Johnson 1986]
Names used in Tetrahymena thermophila: dynein [Toba 2004]; dynein ATPase [Maheshwari 2012]

Protein in Mus musculus: studied in [Blocker 1997, Varadi 2003, Day 2004, Motil 2006, FitzHarris 2007, Burakov 2008, Carter 2008]
Natural substrates and products in Mus musculus: ATP + H2O + a dynein associated with a microtubule at position n -> ADP + phosphate + a dynein associated with a microtubule at position n-1 (toward the minus end) (the majority of moving phagosomes are minus-end directed, the remainder moves towards microtubule plus-ends and a small subset moves bi-directionally. Minus-end movement showes pharmacological characteristics expected for dyneins, plus-end movement displayed pharmacological properties of kinesin) [Blocker 1997]; ATP + H2O + a dynein associated with a microtubule at position n -> ADP + phosphate + a dynein associated with a microtubule at position n-1 (toward the minus end) (kinesin I and cytoplasmic dynein orchestrate glucose-stimulated insulin-containing vesicle movements in clonal MIN6 beta-cells. The majority of transport of large dense-core vesicles in beta-cells is mediated by kinesin I, whilst dyneien probably contrtibutes to the recovery of vesicles after rapid kiss-and-run exocytosis) [Varadi 2003]; ATP + H2O + a dynein associated with a microtubule at position n -> ADP + phosphate + a dynein associated with a microtubule at position n-1 (toward the minus end) (dynein mediates retrograde neurofilament transport within axons and anterograde delivery of NFs from perikarya into axons) [Motil 2006]
Substrates and products in Mus musculus: ATP + H2O + a dynein associated with a microtubule at position n -> ADP + phosphate + a dynein associated with a microtubule at position n-1 (toward the minus end) [Blocker 1997, Varadi 2003, Motil 2006]
Inhibitors (-) in Mus musculus: antibody 70.1 (antibody raised against the intermediate chain of dynein, exerts a functional inhibitory effect upon dynein function by preventing its association with the accessory complex dynactin. Treatment with 70.1 prevents formation of the prominent endoplasmic reticulum ring characteristic of metaphase I oocytes) [FitzHarris 2007]; vanadate (vanadate treatment prevents formation of the prominent endoplasmic reticulum ring characteristic of metaphase I oocytes) [FitzHarris 2007]; antibody 74.1 (monoclonal antibody directed against the dynein intermediate chain. Antibody prevents binding of the dynein intermediate chain to the p150Glued subunit of dynactin and disrupts the dynein-dynactin complex without having an effect on the dynactin structure. Inhibition induces rapid loss of radial microtubule organization, while the levels of key centrososmal proteins or the rates of microtubule nucleation do not change significantly) [Burakov 2008]; fragment CC1 (fragment of p150Glued subunit of the dynactin complex that corresponds to the coiled coil 1. Fragment prevents binding of the dynein intermediate chain to the p150Glued subunit of dynactin and disrupts the dyneindynactin complex without having an effect on the dynactin structure. Inhibition induces rapid loss of radial microtubule organization, while the levels of key centrososmal proteins or the rates of microtubule nucleation do not change significantly) [Burakov 2008]
Localisation in Mus musculus: cytoplasm [Blocker 1997, Varadi 2003]; phagosome (cytoplasmic dynein localizes to phagosomes in vivo) [Blocker 1997]; endoplasmic reticulum (redistribution of endoplasmic reticulum during oocyte maturation is dynein-driven and cell cycle-dependent) [FitzHarris 2007]
Source tissue in Mus musculus: J774 cell [Blocker 1997]; MIN-6 cell [Varadi 2003]; NB2a/d1 cell [Motil 2006]; oocyte (redistribution of endoplasmic reticulum during oocyte maturation is dynein-driven and cell cycle-dependent. Role for dynein in the cytoplasmic changes that prepare the oocyte for fertilization) [FitzHarris 2007]
Crystal structure in Mus musculus: microtubule-binding domain [Carter 2008]
Application in Mus musculus: medicine (redistribution of endoplasmic reticulum during oocyte maturation is dynein-driven and cell cycle-dependent. Role for dynein in the cytoplasmic changes that prepare the oocyte for fertilization) [FitzHarris 2007]
Names used in Mus musculus: dynein [Day 2004, Motil 2006]; dynein ATPase [Carter 2008]; dynein motor [Carter 2008]

Protein in Spisula solidissima: surf clam [Stephens 1992]
Natural substrates and products in Spisula solidissima: ATP + H2O + a dynein associated with a microtubule at position n -> ADP + phosphate + a dynein associated with a microtubule at position n-1 (toward the minus end) [Stephens 1992]
Localisation in Spisula solidissima: cilium [Stephens 1992]; flagellum (of sperms) [Stephens 1992]
Source tissue in Spisula solidissima: semen [Stephens 1992]
Post-translational modification in Spisula solidissima: side-chain modification (cyclic AMP-dependent phosphorylation takes place on specific light chains in cilia but only on alpha heavy chains in flagella, phosphorylation has no effect on steady-state ATPase activity) [Stephens 1992]
Subunits in Spisula solidissima: oligomer (alpha1,alpha2,IC1,IC2,IC3,LC2,LC3,LC4, 1 * 450000 + 1 * 430000 + 1 * 130000 + 1 * 96000 + 1 * 82500 + 1* 19000 + 1 * 16500 + 1 * 14500, dynein polypeptides from flagella, heavy chains, intermediate chains (IC) and light chains (LC), SDS-PAGE) [Stephens 1992]; oligomer (alpha1,alpha2,IC2,IC3,LC2,LC3, 1 * 450000 + 1 * 430000 + 1 * 90000 + 1 * 78000 + 1* 20000 + 1 * 17000, dynein polypeptides from cilia, heavy chains, intermediate chains (IC) and light chains (LC), SDS-PAGE) [Stephens 1992]
Molecular weight in Spisula solidissima: 14500 Da (alpha1,alpha2,IC1,IC2,IC3,LC2,LC3,LC4, 1 * 450000 + 1 * 430000 + 1 * 130000 + 1 * 96000 + 1 * 82500 + 1* 19000 + 1 * 16500 + 1 * 14500, dynein polypeptides from flagella, heavy chains, intermediate chains (IC) and light chains (LC), SDS-PAGE) [Stephens 1992]; 16500 Da (alpha1,alpha2,IC1,IC2,IC3,LC2,LC3,LC4, 1 * 450000 + 1 * 430000 + 1 * 130000 + 1 * 96000 + 1 * 82500 + 1* 19000 + 1 * 16500 + 1 * 14500, dynein polypeptides from flagella, heavy chains, intermediate chains (IC) and light chains (LC), SDS-PAGE) [Stephens 1992]; 17000 Da (alpha1,alpha2,IC2,IC3,LC2,LC3, 1 * 450000 + 1 * 430000 + 1 * 90000 + 1 * 78000 + 1* 20000 + 1 * 17000, dynein polypeptides from cilia, heavy chains, intermediate chains (IC) and light chains (LC), SDS-PAGE) [Stephens 1992]; 78000 Da (alpha1,alpha2,IC2,IC3,LC2,LC3, 1 * 450000 + 1 * 430000 + 1 * 90000 + 1 * 78000 + 1* 20000 + 1 * 17000, dynein polypeptides from cilia, heavy chains, intermediate chains (IC) and light chains (LC), SDS-PAGE) [Stephens 1992]; 82500 Da (alpha1,alpha2,IC1,IC2,IC3,LC2,LC3,LC4, 1 * 450000 + 1 * 430000 + 1 * 130000 + 1 * 96000 + 1 * 82500 + 1* 19000 + 1 * 16500 + 1 * 14500, dynein polypeptides from flagella, heavy chains, intermediate chains (IC) and light chains (LC), SDS-PAGE) [Stephens 1992]; 90000 Da (alpha1,alpha2,IC2,IC3,LC2,LC3, 1 * 450000 + 1 * 430000 + 1 * 90000 + 1 * 78000 + 1* 20000 + 1 * 17000, dynein polypeptides from cilia, heavy chains, intermediate chains (IC) and light chains (LC), SDS-PAGE) [Stephens 1992]; 96000 Da (alpha1,alpha2,IC1,IC2,IC3,LC2,LC3,LC4, 1 * 450000 + 1 * 430000 + 1 * 130000 + 1 * 96000 + 1 * 82500 + 1* 19000 + 1 * 16500 + 1 * 14500, dynein polypeptides from flagella, heavy chains, intermediate chains (IC) and light chains (LC), SDS-PAGE) [Stephens 1992]; 130000 Da (alpha1,alpha2,IC1,IC2,IC3,LC2,LC3,LC4, 1 * 450000 + 1 * 430000 + 1 * 130000 + 1 * 96000 + 1 * 82500 + 1* 19000 + 1 * 16500 + 1 * 14500, dynein polypeptides from flagella, heavy chains, intermediate chains (IC) and light chains (LC), SDS-PAGE) [Stephens 1992]; 430000 Da (alpha1,alpha2,IC1,IC2,IC3,LC2,LC3,LC4, 1 * 450000 + 1 * 430000 + 1 * 130000 + 1 * 96000 + 1 * 82500 + 1* 19000 + 1 * 16500 + 1 * 14500, dynein polypeptides from flagella, heavy chains, intermediate chains (IC) and light chains (LC), SDS-PAGE) [Stephens 1992]; 430000 Da (alpha1,alpha2,IC2,IC3,LC2,LC3, 1 * 450000 + 1 * 430000 + 1 * 90000 + 1 * 78000 + 1* 20000 + 1 * 17000, dynein polypeptides from cilia, heavy chains, intermediate chains (IC) and light chains (LC), SDS-PAGE) [Stephens 1992]
Molecular weight in Spisula solidissima: 450000 Da (alpha1,alpha2,IC1,IC2,IC3,LC2,LC3,LC4, 1 * 450000 + 1 * 430000 + 1 * 130000 + 1 * 96000 + 1 * 82500 + 1* 19000 + 1 * 16500 + 1 * 14500, dynein polypeptides from flagella, heavy chains, intermediate chains (IC) and light chains (LC), SDS-PAGE) [Stephens 1992]; 450000 Da (alpha1,alpha2,IC2,IC3,LC2,LC3, 1 * 450000 + 1 * 430000 + 1 * 90000 + 1 * 78000 + 1* 20000 + 1 * 17000, dynein polypeptides from cilia, heavy chains, intermediate chains (IC) and light chains (LC), SDS-PAGE) [Stephens 1992]
Purification in Spisula solidissima: high-salt extraction, sucrose gradient [Stephens 1992]

Protein in Tetrahymena pyriformis: studied in [Blum 1980, Takahashi 1979, Kobayashi 1978, Hoshino 1976]
Natural substrates and products in Tetrahymena pyriformis: ATP + H2O + a dynein associated with a microtubule at position n -> ADP + phosphate + a dynein associated with a microtubule at position n-1 (toward the minus end) [Blum 1980, Takahashi 1979, Kobayashi 1978, Hoshino 1976]
Substrates and products in Tetrahymena pyriformis: 2'-dATP + H2O + a dynein associated with a microtubule at position n -> 2'-dADP + phosphate + a dynein associated with a microtubule at position n-1 (toward the minus end) [Takahashi 1979]; 3'-dATP + H2O + a dynein associated with a microtubule at position n -> 3'-dADP + phosphate + a dynein associated with a microtubule at position n-1 (toward the minus end) [Takahashi 1979]; 8-bromo-ATP + H2O + a dynein associated with a microtubule at position n -> 8-bromo-ADP + phosphate + a dynein associated with a microtubule at position n-1 (toward the minus end) [Takahashi 1979]; ADP + H2O + a dynein associated with a microtubule at position n -> AMP + phosphate + a dynein associated with a microtubule at position n-1 (toward the minus end) [Hoshino 1976]; CTP + H2O + a dynein associated with a microtubule at position n -> CDP + phosphate + a dynein associated with a microtubule at position n-1 (toward the minus end) [Hoshino 1976]; GTP + H2O + a dynein associated with a microtubule at position n -> GDP + phosphate + a dynein associated with a microtubule at position n-1 (toward the minus end) [Hoshino 1976]; ITP + H2O + a dynein associated with a microtubule at position n -> IDP + phosphate + a dynein associated with a microtubule at position n-1 (toward the minus end) [Hoshino 1976]; UTP + H2O + a dynein associated with a microtubule at position n -> UDP + phosphate + a dynein associated with a microtubule at position n-1 (toward the minus end) [Hoshino 1976]
Activators (+) in Tetrahymena pyriformis: Calmodulin (10fold activation of 14S dynein, about 0.01 mM free Ca2+, half-maximal activation at about 0.0001 mM calmodulin) [Blum 1980]; tubulin (from porcine brain, 3fold increase of 30S dynein activity at pH 10, maximum at a tubulin/30S dynein molar ratio of 10) [Hoshino 1976]
Inhibitors (-) in Tetrahymena pyriformis: VO43- [Kobayashi 1978]
KM in Tetrahymena pyriformis: 0.01 mM for ATP (30S dynein, in the absence of tubulin, 1 mM KCl) [Hoshino 1976]; 0.23 mM for ATP (30S dynein, in the presence of tubulin, 1 mM KCl) [Hoshino 1976]
Specific activity in Tetrahymena pyriformis: 0.29 µmol/min/mg (30S dynein, substrate formycin 5'-triphosphate) [Takahashi 1979]; 0.36 µmol/min/mg (30S dynein, substrate 3'-deoxy-ATP) [Takahashi 1979]; 0.43 µmol/min/mg (30S dynein, substrate 8-bromo-ATP) [Takahashi 1979]; 0.93 µmol/min/mg (30S dynein) [Takahashi 1979]; 0.96 µmol/min/mg (30S dynein, substrate 2'-deoxy-ATP) [Takahashi 1979]; 2.5 µmol/min/mg (30S dynein, in the presence of tubulin) [Hoshino 1976]

Protein in Schizosaccharomyces pombe: dlc2 (Q9UR05) [Davis 2005]; mdn1 (O94248) [Mickolajczyk 2020]
Natural substrates and products in Schizosaccharomyces pombe: ATP + H2O + a dynein associated with a microtubule at position n -> ADP + phosphate + a dynein associated with a microtubule at position n-1 (toward the minus end) (the dynein light chain, Dlc1, is required preferentially for achiasmate segregation (segregation of homologous chromosomes in the absence of meiotic recombination), while the dynein heavy chain is required for meiotic chromosome segregation in both the presence and the absence of recombination) [Davis 2005]
Substrates and products in Schizosaccharomyces pombe: ATP + H2O + a dynein associated with a microtubule at position n -> ADP + phosphate + a dynein associated with a microtubule at position n-1 (toward the minus end) [Davis 2005]; ATP + ribosome 60S subunit -> ? [Mickolajczyk 2020]
Cofactors in Schizosaccharomyces pombe: ATP [Mickolajczyk 2020]
Metals and ions in Schizosaccharomyces pombe: Mg2+ (required) [Mickolajczyk 2020]
Inhibitors (-) in Schizosaccharomyces pombe: 3-((2-[3-(3-butyn-1-yl)-3H-diazirin-3-yl]ethyl)sulfanyl)-7-methyl-2H-[1,2,4]triazino[5,6-b]indole (i.e. Rbin-XL) [Mickolajczyk 2020]; 3-[(2-methyl-2-propen-1-yl)sulfanyl]-2H-[1,2,4]triazino[5,6-b]indole (i.e. Rbin-1, non-competitive inhibition) [Mickolajczyk 2020]
KM in Schizosaccharomyces pombe: 0.00025 mM for ATP (full-length enzyme, at pH 7.5 and 37°C) [Mickolajczyk 2020]; 0.00053 mM for ATP (C-terminally truncated enzyme, at pH 7.5 and 37°C) [Mickolajczyk 2020]
kcat in Schizosaccharomyces pombe: 2.4 s-1 for ATP (full-length enzyme, at pH 7.5 and 37°C) [Mickolajczyk 2020]; 2.6 s-1 for ATP (C-terminally truncated enzyme, at pH 7.5 and 37°C) [Mickolajczyk 2020]
Function in Schizosaccharomyces pombe: physiological function (the enzyme uses the energy from ATP hydrolysis to physically reshape and remodel, and thus mature, the 60S subunit of the ribosome) [Mickolajczyk 2020]
Molecular weight in Schizosaccharomyces pombe: 540000 Da (full-length enzyme, gel filtration) [Mickolajczyk 2020]
Purification in Schizosaccharomyces pombe: HisTrap column chromatography, HiTrap Q or MonoQ column chromatography, and Superose 6 gel filtration [Mickolajczyk 2020]
Names used in Schizosaccharomyces pombe: dynein-like AAA motor [Mickolajczyk 2020]; Mdn1 [Mickolajczyk 2020]; midasin [Mickolajczyk 2020]; Rea1 [Mickolajczyk 2020]

Protein in Neurospora crassa: studied in [Kumar 2000a, Kumar 2000b]
Natural substrates and products in Neurospora crassa: ATP + H2O + a dynein associated with a microtubule at position n -> ADP + phosphate + a dynein associated with a microtubule at position n-1 (toward the minus end) [Kumar 2000a, Kumar 2000b]
Substrates and products in Neurospora crassa: ATP + H2O + a dynein associated with a microtubule at position n -> ADP + phosphate + a dynein associated with a microtubule at position n-1 (toward the minus end) (hydrolysis stimulated 2fold by microtubules at an ATP concentration of 4 mM) [Kumar 2000a, Kumar 2000b]; CTP + H2O + a dynein associated with a microtubule at position n -> CDP + phosphate + a dynein associated with a microtubule at position n-1 (toward the minus end) (44% activity compared with ATP) [Kumar 2000b]; GTP + H2O + a dynein associated with a microtubule at position n -> GDP + phosphate + a dynein associated with a microtubule at position n-1 (toward the minus end) (86% activity compared with ATP) [Kumar 2000b]; TTP + H2O + a dynein associated with a microtubule at position n -> TDP + phosphate + a dynein associated with a microtubule at position n-1 (toward the minus end) (37% activity compared with ATP) [Kumar 2000b]
Activators (+) in Neurospora crassa: microtubules [Kumar 2000b]
KM in Neurospora crassa: 200 mM for ATP (in the presence of microtubules) [Kumar 2000a]; 400 mM for ATP (in the absence of microtubules) [Kumar 2000a]
Specific activity in Neurospora crassa: 240.00 pmol/min/ml, in the absence of microtubules, activity is regulated by dynactin-dependent phosphorylation of dynein light chains, enzyme is activated by dephosphorylation [Kumar 2000a]; 400.00 pmol/min/ml, in the presence of microtubules, activity is regulated by dynactin-dependent phosphorylation of dynein light chains, enzyme is activated by dephosphorylation [Kumar 2000a]
Localisation in Neurospora crassa: cytoplasm (microtubule-associated enzyme) [Kumar 2000a]; cytoplasm [Kumar 2000b]
Molecular weight in Neurospora crassa: 1500000 Da (gel filtration) [Kumar 2000b]
Purification in Neurospora crassa: sucrose density gradient fractionation, gel filtration [Kumar 2000b]

Protein in Drosophila sp. (in: flies): studied in [Talbott 2006, Serbus 2005, Williams 2005, Pilling 2006]
Natural substrates and products in Drosophila sp. (in: flies): ATP + H2O + a dynein associated with a microtubule at position n -> ADP + phosphate + a dynein associated with a microtubule at position n-1 (toward the minus end) (dynein is required to prevent premature fast mass movement of cytoplasm (cytoplasmic streaming)) [Serbus 2005]; ATP + H2O + a dynein associated with a microtubule at position n -> ADP + phosphate + a dynein associated with a microtubule at position n-1 (toward the minus end) (dynein is a primary motor for fast transport of mitochondria in Drosophila motor axons) [Pilling 2006]
Substrates and products in Drosophila sp. (in: flies): ATP + H2O + a dynein associated with a microtubule at position n -> ADP + phosphate + a dynein associated with a microtubule at position n-1 (toward the minus end) [Serbus 2005, Pilling 2006]
Localisation in Drosophila sp. (in: flies): axon (motor axon) [Pilling 2006]
Source tissue in Drosophila sp. (in: flies): oocyte [Serbus 2005]
Subunits in Drosophila sp. (in: flies): Drosophila Tctex-1 is a two-state unfolding dimer whose unfolding and dissociation are tightly coupled [Talbott 2006]; dimer [Williams 2005]
Thermal stability in Drosophila sp. (in: flies): thermal denaturation of Tctex-1 is irreversible due to protein aggregation at high temperatures [Talbott 2006]; 55 °C (stable up to) [Talbott 2006]
Stability in Drosophila sp. (in: flies): unfolding in guanidine-HCl and urea [Talbott 2006]
Crystal structure in Drosophila sp. (in: flies): hanging-drop method, 1.7 A resolution, dynein light chain TcTex-1 [Williams 2005]
Names used in Drosophila sp. (in: flies): dynein light chain Tctex-1 [Talbott 2006]; Tctex-1 (dynein light chain) [Talbott 2006]; dynein [Serbus 2005, Williams 2005]

Protein in Chlamydomonas sp.: studied in [Schaffner 2006]; several strains [Toba 2011]
Substrates and products in Chlamydomonas sp.: ATP + H2O + a dynein associated with a microtubule at position n -> ADP + phosphate + a dynein associated with a microtubule at position n-1 (toward the minus end) [Schaffner 2006, Toba 2011]
Activators (+) in Chlamydomonas sp.: microtubule (the ATPase activities of the two-headed I1 dynein and the single-headed I1beta dynein are activated by microtubules, whereas the kcat of I1beta is higher than that of the intact I1d dynein) [Toba 2011]; I1alpha does not show any microtubule activation on its ATPase activity [Toba 2011]
KM in Chlamydomonas sp.: for ATP (the I1alpha complex has a higher Km value than either I1 or I1beta dynein complex, indicating a lower affinity for ATP) [Toba 2011]; the steady-state ATPase rates fit the Michaelis-Menten kinetics [Toba 2011]
kcat in Chlamydomonas sp.: for ATP (I1beta has a higher turnover number compared to the two-headed wild-type I1 dynein, whereas the tunrover number of I1alpha is approximately 1/8 the one of I1beta) [Toba 2011]
Specific activity in Chlamydomonas sp.: I1beta complex has 7fold higher ATPase activity and microtubule gliding motility compared to Ialpha complex. The ATPase activity of the two-headed I1 dynein is lower than the combined value of its I1alpha and I1beta motor domains [Toba 2011]
Function in Chlamydomonas sp.: physiological function (a two-headed inner dynein arm for regulation of flagellar blending) [Toba 2011]
Localisation in Chlamydomonas sp.: flagellar axoneme [Schaffner 2006]; cytoplasm [Toba 2011]
Names used in Chlamydomonas sp.: dynein I1 (a two-headed inner dynein arm for regulation of flagellar blending) [Toba 2011]; Ialpha complex (dynein I1, single-headed inner dynein arm) [Toba 2011]; Ibeta complex (dynein I1 inner dynein arm) [Toba 2011]

Protein in Heliocidaris crassispina: sea urchin [Wada 1991]; studied in [Nakano 2011]
Natural substrates and products in Heliocidaris crassispina: ATP + H2O + a dynein associated with a microtubule at position n -> ADP + phosphate + a dynein associated with a microtubule at position n-1 (toward the minus end) [Wada 1991]
Substrates and products in Heliocidaris crassispina: ATP + H2O + a dynein associated with a microtubule at position n -> ADP + phosphate + a dynein associated with a microtubule at position n-1 (toward the minus end) (microtuble activated activity) [Nakano 2011]
KM in Heliocidaris crassispina: 12 mM for ATP (12S sucrose gradient fraction of inner arm dynein) [Wada 1991]; 46 mM for ATP (21S sucrose gradient fraction of outer arm dynein) [Wada 1991]
Specific activity in Heliocidaris crassispina: 0.12 µmol/min/mg (12S sucrose gradient fraction of inner arm dynein) [Wada 1991]; 1.1 µmol/min/mg (21S sucrose gradient fraction of outer arm dynein) [Wada 1991]
Localisation in Heliocidaris crassispina: flagellum (of sperms) [Wada 1991]
Source tissue in Heliocidaris crassispina: semen [Wada 1991]; spermatozoon [Nakano 2011]
Purification in Heliocidaris crassispina: high-salt extraction [Wada 1991]
Names used in Heliocidaris crassispina: axonemal dynein [Nakano 2011]

Protein in Strongylocentrotus droebachiensis / Strongylocentrotus purpuratus: sea urchin [Pratt 1986]
Natural substrates and products in Strongylocentrotus droebachiensis / Strongylocentrotus purpuratus: ATP + H2O + a dynein associated with a microtubule at position n -> ADP + phosphate + a dynein associated with a microtubule at position n-1 (toward the minus end) [Pratt 1986]
Metals and ions in Strongylocentrotus droebachiensis / Strongylocentrotus purpuratus: Ca2+ [Pratt 1986]; Mg2+ [Pratt 1986]
Specific activity in Strongylocentrotus droebachiensis / Strongylocentrotus purpuratus: 0.2 µmol/min/mg (sucrose gradient pool) [Pratt 1986]
Localisation in Strongylocentrotus droebachiensis / Strongylocentrotus purpuratus: cytoplasm [Pratt 1986]
Source tissue in Strongylocentrotus droebachiensis / Strongylocentrotus purpuratus: egg [Pratt 1986]
Subunits in Strongylocentrotus droebachiensis / Strongylocentrotus purpuratus: oligomer (alpha,beta,gamma, 1 * 385000 + 1 * 360000 + 1 * 320000, only heavy chains determined, alpha and gamma band slit into doublets, several unidentified lower molecular weight polypeptides) [Pratt 1986]
Molecular weight in Strongylocentrotus droebachiensis / Strongylocentrotus purpuratus: 320000 Da (alpha,beta,gamma, 1 * 385000 + 1 * 360000 + 1 * 320000, only heavy chains determined, alpha and gamma band slit into doublets, several unidentified lower molecular weight polypeptides) [Pratt 1986]; 360000 Da (alpha,beta,gamma, 1 * 385000 + 1 * 360000 + 1 * 320000, only heavy chains determined, alpha and gamma band slit into doublets, several unidentified lower molecular weight polypeptides) [Pratt 1986]; 385000 Da (alpha,beta,gamma, 1 * 385000 + 1 * 360000 + 1 * 320000, only heavy chains determined, alpha and gamma band slit into doublets, several unidentified lower molecular weight polypeptides) [Pratt 1986]
Storage in Strongylocentrotus droebachiensis / Strongylocentrotus purpuratus: 0°C, buffered solution with protease inhibitors, 5 days, 20%, -80°C, liqid nitrogen, 6 months, 20% [Pratt 1986]
Purification in Strongylocentrotus droebachiensis / Strongylocentrotus purpuratus: ammonium sulfate precipitation, DEAE-Sephacel, Calmodulin-affinity column, 5-20% sucrose gradient centrifugation [Pratt 1986]

References:
[Blocker 1997] Blocker, A.; Severin, F.F.; Burkhardt, J.K.; Bingham, J.B.; Yu, H.; Olivo, J.C.; Schroer, T.A.; Hyman, A.A.; Griffiths, G. Molecular requirements for bi-directional movement of phagosomes along microtubules (1997), J. Cell Biol., 137, 113-129.
[Kumar 2000a] Kumar, S.; Lee, I.H.; Plamann, M. Cytoplasmic dynein ATPase activity is regulated by dynactin-dependent phosphorylation (2000), J. Biol. Chem., 275, 31798-31804.
[Kumar 2000b] Kumar, S.; Lee, I.H.; Plamann, M. Two approaches to isolate cytoplasmic dynein ATPase from Neurospora crassa (2000), Biochimie, 82, 229-236.
[Stephens 1992] Stephens, R.E.; Prior, G. Dynein from serotonin-activated cilia and flagella: extraction characteristics and distinct sites for cAMP-dependent protein phosphorylation (1992), J. Cell Sci., 103, 999-1012.
[Wada 1991] Wada, S.; Okuno, M.; Mohri, H. Inner arm dynein ATPase fraction of sea urchin sperm flagella causes active sliding of axonemal outer doublet microtubule (1991), Biochem. Biophys. Res. Commun., 175, 173-178.
[Wells 1987] Wells, C. Studies of dynein ATPase activity using formycin triphosphate (1987), Biochem. Soc. Trans., 622, 908-999.
[Holzbaur 1986] Holzbaur, E.L.F. Johnson, K.A.: Rate of ATP synthesis by dynein (1986), Biochemistry, 12, 428-434.
[Pratt 1986] Pratt, M.M. Purification of cytoplasmic dynein from Strongylocentrotus sea urchin eggs (1986), Methods Enzymol., 134, 325-337.
[Johnson 1986] Johnson, K.A. Preparation and properties of dynein from Tetrahymena cilia (1986), Methods Enzymol., 134, 306-317.
[Omoto 1986] Omoto, C.K.; Johnson, K.A. Activation of the dynein adenosinetriphosphatase by microtubules (1986), Biochemistry, 25, 419-427.
[Johnson 1983] Johnson, K.A.; Wall, J.S. Structure and molecular weight of the dynein ATPase (1983), J. Cell Biol., 96, 669-678.
[Shimizu 1983] Shimizu, T.; Johnson, K.A. Presteady state kinetic of vanadate-induced inhibition of the dynein ATPase (1983), J. Biol. Chem., 258, 13833-13840.
[Terry 1982] Terry, B.J.; Purich, D.L. Nucleotide-dependent enzymes associated with microtubule systems (1982), Adv. Enzymol. Relat. Areas Mol. Biol., 53, 113-157.
[Blum 1980] Blum, J.J.; Hayes, A.; Jamieson, Jr., G.A.; Vanaman, T.C. Calmodulin confers calcium sensitivity on ciliary dynein ATPase (1980), J. Cell Biol., 87, 386-397.
[Takahashi 1979] Takahashi, M.; Tonomura, Y. Kinetic properties of dynein ATPase from Tetrahymena pyriformis (1979), J. Biochem., 86, 413-423.
[Kobayashi 1978] Kobayashi, T.; Martensen, T.; Nath, J.; Flavin. Inhibition of dynein ATPase by vanadate, and its possible use as a probe for the role of dynein in cytoplasmic motility (1978), Biochem. Biophys. Res. Commun., 81, 1313-1318.
[Hoshino 1976] Hoshino, M. Interactions of Tetrahymena dyneins with microtubule protein. Tubulin-induced stimulation of dynein ATPase activity (1976), Biochim. Biophys. Acta, 462, 49-62.
[Varadi 2003] Varadi, A.; Tsuboi, T.; Johnson-Cadwell, L.I.; Allan, V.J.; Rutter, G.A. Kinesin I and cytoplasmic dynein orchestrate glucose-stimulated insulin-containing vesicle movements in clonal MIN6 beta-cells (2003), Biochem. Biophys. Res. Commun., 311, 272-282.
[Day 2004] Day, C.L.; Puthalakath, H.; Skea, G.; Strasser, A.; Barsukov, I.; Lian, L.Y.; Huang, D.C.; Hinds, M.G. Localization of dynein light chains 1 and 2 and their pro-apoptotic ligands (2004), Biochem. J., 377, 597-605.
[Talbott 2006] Talbott, M.; Hare, M.; Nyarko, A.; Hays, T.S.; Barbar, E. Folding is coupled to dimerization of Tctex-1 dynein light chain (2006), Biochemistry, 45, 6793-6800.
[Toba 2004] Toba, S.; Gibson, T.M.; Shiroguchi, K.; Toyoshima, Y.Y.; Asai, D.J. Properties of the full-length heavy chains of Tetrahymena ciliary outer arm dynein separated by urea treatment (2004), Cell Motil. Cytoskeleton, 58, 30-38.
[Motil 2006] Motil, J.; Chan, W.K.; Dubey, M.; Chaudhury, P.; Pimenta, A.; Chylinski, T.M.; Ortiz, D.T.; Shea, T.B. Dynein mediates retrograde neurofilament transport within axons and anterograde delivery of NFs from perikarya into axons: regulation by multiple phosphorylation events (2006), Cell Motil. Cytoskeleton, 63, 266-286.
[Serbus 2005] Serbus, L.R.; Cha, B.J.; Theurkauf, W.E.; Saxton, W.M. Dynein and the actin cytoskeleton control kinesin-driven cytoplasmic streaming in Drosophila oocytes (2005), Development, 132, 3743-3752.
[Davis 2005] Davis, L.; Smith, G.R. Dynein promotes achiasmate segregation in Schizosaccharomyces pombe (2005), Genetics, 170, 581-590.
[Williams 2005] Williams, J.C.; Xie, H.; Hendrickson, W.A. Crystal structure of dynein light chain TcTex-1 (2005), J. Biol. Chem., 280, 21981-21986.
[Pilling 2006] Pilling, A.D.; Horiuchi, D.; Lively, C.M.; Saxton, W.M. Kinesin-1 and Dynein are the primary motors for fast transport of mitochondria in Drosophila motor axons (2006), Mol. Biol. Cell, 17, 2057-2068.
[Schaffner 2006] Schaffner, S.C.; Jose, J.V. Biophysical model of self-organized spindle formation patterns without centrosomes and kinetochores (2006), Proc. Natl. Acad. Sci. USA, 103, 11166-11171.
[FitzHarris 2007] FitzHarris, G.; Marangos, P.; Carroll, J. Changes in endoplasmic reticulum structure during mouse oocyte maturation are controlled by the cytoskeleton and cytoplasmic dynein (2007), Dev. Biol., 305, 133-144.
[Burakov 2008] Burakov, A.; Kovalenko, O.; Semenova, I.; Zhapparova, O.; Nadezhdina, E.; Rodionov, V. Cytoplasmic dynein is involved in the retention of microtubules at the centrosome in interphase cells (2008), Traffic, 9, 472-480.
[Carter 2008] Carter, A.P.; Garbarino, J.E.; Wilson-Kubalek, E.M.; Shipley, W.E.; Cho, C.; Milligan, R.A.; Vale, R.D.; Gibbons, I.R. Structure and functional role of dyneins microtubule-binding domain (2008), Science, 322, 1691-1695.
[Toba 2011] Toba, S.; Fox, L.A.; Sakakibara, H.; Porter, M.E.; Oiwa, K.; Sale, W.S. Distinct roles of 1alpha and 1beta heavy chains of the inner arm dynein I1 of Chlamydomonas flagella (2011), Mol. Biol. Cell, 22, 342-353.
[Nakano 2011] Nakano, I.; Fujiwara, R.; Wada, M.; Shingyoji, C. Effects of iodide on the coupling between ATP hydrolysis and motile activity in axonemal dynein (2011), Cytoskeleton (Hoboken), 68, 279-289.
[Maheshwari 2012] Maheshwari, A.; Ishikawa, T. Heterogeneity of dynein structure implies coordinated suppression of dynein motor activity in the axoneme (2012), J. Struct. Biol., 179, 235-241.
[Mickolajczyk 2020] Mickolajczyk, K.J.; Olinares, P.D.B.; Niu, Y.; Chen, N.; Warrington, S.E.; Sasaki, Y.; Walz, T.; Chait, B.T.; Kapoor, T.M. Long-range intramolecular allostery and regulation in the dynein-like AAA protein Mdn1 (2020), Proc. Natl. Acad. Sci. USA, 117, 18459-18469.